Ortholog: lysosomal-associated membrane protein 1/2
KEGG ortholog K06528
Symbol: LAMP1_2, CD107

[Pathways]
  Virion - Hepatitis viruses (map03272)
  Virion - Lassa virus and SFTS virus (map03273)
  Autophagy - animal (map04140)
  Lysosome (map04142)
  Phagosome (map04145)
  Tuberculosis (map05152)

[Diseases]
  Danon disease (H00150)
  Autophagic vacuolar myopathy (H01781)

[Functional classification]
  KEGG Orthology (KO) > Brite Hierarchies > Protein families: genetic information processing > Membrane trafficking
  KEGG Orthology (KO) > Brite Hierarchies > Protein families: signaling and cellular processes > Exosome
  KEGG Orthology (KO) > Brite Hierarchies > Protein families: signaling and cellular processes > CD molecules
  Membrane trafficking > Endosome - Lysosome transport > Others > Lysosomal membrane proteins
  Membrane trafficking > Autophagy > Chaperone mediated autophagy (CMA) > Cargo receptors
  Membrane trafficking > Autophagy > Other autophagy associated proteins > RNautophagy/DNautophagy
  Exosome > Exosomal proteins > Exosomal proteins of hepatic cells
  CD molecules > Proteins

[Genes in model organisms]
  Homo sapiens (human): LAMP1, LAMP2
  Mus musculus (house mouse): Lamp1, Lamp2
  Drosophila melanogaster (fruit fly): Lamp1
  Caenorhabditis elegans (nematode): lmp-1
  Rattus norvegicus (rat): Lamp2, Lamp1
  Danio rerio (zebrafish): lamp1a, lamp1b

[References]
  Fukuda M et al. Cloning of cDNAs encoding human lysosomal membrane glycoproteins, h-lamp-1 and h-lamp-2. Comparison of their deduced amino acid sequences. J Biol Chem 263:18920-8 (1988) PMID:3198605
  Janvier K and Bonifacino JS. Role of the endocytic machinery in the sorting of lysosome-associated membrane proteins. Mol Biol Cell 16:4231-42 (2005) doi:10.1091/mbc.E05-03-0213
  Fritz G et al. Molecular and cellular characterization of Mex-/methylation-resistant phenotype. Gene and cDNA cloning, serum dependence, and tumor suppression of transfectant strains. J Biol Chem 268:21102-12 (1993) PMID:8407947
